Sirtuins that negatively regulate mitophagy
Sirtuins in mitophagy: key gatekeepers of mitochondrial quality. Francisco Alejandro Lagunas-Rangel, et al. Mol Cell Biochem. 2025 Jul 24;480(12). PMC12594717, F3

Sirtuins that negatively regulate mitophagy. SIRT2 impairs mitophagy by destabilizing microtubules through the deacetylation of tubulin and by deacetylating ATG5, which hinders the conjugation of LC3B to phosphatidylethanolamine, a key step in autophagosome formation. SIRT4 inhibits mitophagy by binding to and stabilizing the long form of OPA1. SIRT5 exerts multiple inhibitory effects: it deacetylates and activates CPS1 for ammonia detoxification via the urea cycle, and desuccinylates GLS, enhancing the conversion of glutamine (Gln) to glutamate (Glu). It also inhibits ULK1 activity through suppression of the PI3K/AKT signaling pathway. Additionally, SIRT5 desuccinylates and inhibits PDK1, which enhances PDH activity and reduces the cellular reliance on mitophagy. Like SIRT2, SIRT5 also regulates cytoskeletal dynamics by deacetylating β-tubulin. Finally, SIRT7 suppresses mitophagy by maintaining PARKIN in a deacetylated state, thereby preventing its activation and mitochondrial recruitment

Candidate Homo sapiens genes, from OCR of the figure and alias matching: BNIP3, PINK1, SIRT7, SIRT5, SIRT4, FUNDC1, PDK1, CPS1, OPTN, SQSTM1, CALCOCO2, NBR1, TAX1BP1, GLS, MTOR, ULK1, ATG5, SIRT2
